dTDP-D-angolosamine
KEGG compound C18031

## Properties
  Formula: C18H31N3O13P2
  Exact mass: 559.1332
  Mol weight: 559.40

## Reactions
  dTDP-2,6-dideoxy-D-kanosamine <=> dTDP-D-angolosamine (R08929)

## Pathways
  Polyketide sugar unit biosynthesis (map00523)
  Metabolic pathways (map01100)
  Biosynthesis of secondary metabolites (map01110)
  Biosynthesis of nucleotide sugars (map01250)

## Modules
  dTDP-D-angolosamine biosynthesis (M00803)

## Classification
  Nucleotide sugars [br08020.html] > Monosaccharides vs nucleotides

## Cross-references
  PubChem: 96024251
